Organism: Geotalea daltonii (strain DSM 22248 / JCM 15807 / FRC-32) (Geobacter daltonii)

Sub-pathway: deamido-NAD(+) from nicotinate D-ribonucleotide
Step 1 of 1: Probable nicotinate-nucleotide adenylyltransferase, gene nadD (Geob_0609), UniProt B9M0D7, EC 2.7.7.18
  nicotinate beta-D-ribonucleotide + ATP + H(+) = deamido-NAD(+) + diphosphate [RHEA:22860]
  Function: Catalyzes the reversible adenylation of nicotinate mononucleotide (NaMN) to nicotinic acid adenine dinucleotide (NaAD).
  Evidence for the pathway: by sequence model

Pathway: NAD(+) biosynthesis (cofactor biosynthesis) in Geotalea daltonii (strain DSM 22248 / JCM 15807 / FRC-32) (Geobacter daltonii).
